Wybutosine-tRNA(Phe) biosynthesis in Bos taurus (Bovine)

Class: tRNA modification

Member: tRNA wybutosine-synthesizing protein 2 homolog, gene TYW2, UniProt Q58D65, EC 2.5.1.114
  4-demethylwyosine(37) in tRNA(Phe) + S-adenosyl-L-methionine = 4-demethyl-7-[(3S)-3-amino-3-carboxypropyl]wyosine(37) in tRNA(Phe) + S-methyl-5'-thioadenosine + H(+) [RHEA:36355]
  Function: S-adenosyl-L-methionine-dependent transferase that acts as a component of the wybutosine biosynthesis pathway. Wybutosine is a hyper modified guanosine with a tricyclic base found at the 3'-position adjacent to the anticodon of eukaryotic phenylalanine tRNA. Catalyzes the transfer of the alpha-amino-alpha-carboxypropyl (acp) group from S-adenosyl-L-methionine to the C-7 position of 4-demethylwyosine (imG-14) to produce wybutosine-86.
  Evidence for the pathway: by similarity
Member: tRNA wybutosine-synthesizing protein 3 homolog, gene TYW3, UniProt Q5E9U4, EC 2.1.1.282
  4-demethyl-7-[(3S)-3-amino-3-carboxypropyl]wyosine(37) in tRNA(Phe) + S-adenosyl-L-methionine => 7-[(3S)-3-amino-3-carboxypropyl]wyosine(37) in tRNA(Phe) + S-adenosyl-L-homocysteine + H(+) [RHEA:36635]
